Organism: Shewanella colwelliana (Alteromonas colwelliana)

Member: Protein MelA, gene melA, UniProt P23996
  Cofactors: Fe cation
  Location: Cytoplasm

Pathway: melanin biosynthesis (pigment biosynthesis) in Shewanella colwelliana (Alteromonas colwelliana).
